Category: Lipoatrophic Diabetes Mellitus
Organism: Homo sapiens
Source: DisGeNet, disease

Members (5):
AGPAT2, BSCL2, CAV1, FOS, PPARG